MNXR148820: (N-Acetylneuraminyl)-galactosylglucosylceramide N-acetylgalactosaminyltransferase

Reaction: UDP-N-acetyl-alpha-D-galactosamine (MNXM1100890) + GM3 (MNXM1371881) = UDP (MNXM1102128) + GM2 (MNXM727115)
Not balanced or not checked.
Compounds:
- UDP-N-acetyl-alpha-D-galactosamine (MNXM1100890; chebi:67138), C17H25N3O17P2, charge -2, SMILES CC(=O)N[C@H]1[C@@H](OP(=O)([O-])OP(=O)([O-])OC[C@H]2O[C@@H](N3C=CC(=O)NC3=O)[C@H](O)[C@@H]2O)O[C@H](CO)[C@H](O)[C@@H]1O
- GM3 (MNXM1371881; seedM:cpd12599), C42H72N2O21*, charge -1, SMILES [*]C(=O)N[C@@H](CO[C@@H]1O[C@H](CO)[C@@H](O[C@@H]2O[C@H](CO)[C@H](O)[C@H](O[C@]3(C(=O)[O-])C[C@H](O)[C@@H](NC(C)=O)[C@H]([C@H](O)[C@H](O)CO)O3)[C@H]2O)[C@H](O)[C@H]1O)[C@H](O)/C=C/CCCCCCCCCCCCC
- UDP (MNXM1102128; chebi:58223), C9H11N2O12P2, charge -3, SMILES O=C1C=CN([C@@H]2O[C@H](COP(=O)([O-])OP(=O)([O-])[O-])[C@@H](O)[C@H]2O)C(=O)N1
- GM2 (MNXM727115; seedM:cpd02996), C50H85N3O26*, charge -1, SMILES [*]C(=O)N[C@@H](CO[C@@H]1O[C@H](CO)[C@@H](O[C@@H]2O[C@H](CO)[C@H](O[C@@H]3O[C@H](CO)[C@H](O)[C@H](O)[C@H]3NC(C)=O)[C@H](O[C@]3(C(=O)[O-])C[C@H](O)[C@@H](NC(C)=O)[C@H]([C@H](O)[C@H](O)CO)O3)[C@H]2O)[C@H](O)[C@H]1O)[C@H](O)/C=C/CCCCCCCCCCCCC
EC numbers: 2.4.1.92 ((N-acetylneuraminyl)-galactosylglucosylceramide N-acetylgalactosaminyltransferase)

The same reaction in each source database:
- ModelSEED rxn06736 ((N-Acetylneuraminyl)-galactosylglucosylceramide N-acetylgalactosaminyltransferase; (N-Acetylneuraminyl)-galactosylglucosylceramide; N-acetylgalactosaminyltransferase; R04584; UDP-N-Acetyl-D-galactosamine:N-acetylneuraminyl-2,3-alpha-D-; beta-1,4-N-acetyl-galactosaminyltransferase; galactosyl1,4-beta-D-glucosylceramide): UDP-N-acetyl-D-galactosamine + GM3 = UDP + GM2
